C5-Branched dibasic acid metabolism in Escherichia coli
Subsystem of Escherichia coli str. B substr. BL21(DE3) (BioModels MODEL2408040002), a genome-scale metabolic model of Escherichia coli. It holds 1 reaction and 6 genes.
The model assigns no subsystems; reactions are grouped by the KEGG pathway of their KEGG reaction, so a group may be only a fragment of its pathway.

- H+ + 2 Pyruvate -> (S)-2-Acetolactate + CO2 in the cytosol. Acetolactate synthase (EC 2.2.1.6), encoded by (ilvN [ECD_03554] and ilvB [ECD_03555]) or (ilvI [ECD_00079] and ilvH [ECD_00080]) or (ECD_03646 and ECD_03647).